Possible Homo sapiens genes, matched automatically to the figure's text: AIMP2, KCNA2, MAPKAPK2, NFKB1, CRK, MAPK14, MAPK1, GRAP2, AHSA1, POLDIP2, MAPK11, MAPK12, MAPK13, ATN1, EPHB2, MAPK3, MAPK8, MAPK9, MAPK10, TNF, MAP3K1, MAP2K7, MAP2K1, MAP2K2

Caption: The participation of 2-ABP can block the increased in Orientia tsutsugamushi induced TNF-α and Ca2 + signaling activity. Ca2 + metabolism can also decrease TNF-α release and expression. TNF-α production can be regulated by the MAPK pathway. 2-ABP inhibits the JNK and p38 signaling pathways while activating ERK to enhance HSP70 over expression. HSP70 inhibits the translocation of NF-κB and suppresses TNF-α expression
Paper: Gene expression and involvement of signaling pathways during host–pathogen interplay in Orientia tsutsugamushi infection. Subhasmita Panda, et al. 3 Biotech. 2022 Sep;12(9):180. PMC9295102, F3
Pathway figure: Gene expression and involvement of signaling pathways during host–pathogen interplay in Orientia tsutsugamushi infection
